Organism: Homo sapiens
Source: PhosphoSitePlus regulatory sites

Modified sites with a known effect (29):
- K23 monomethylation: SGRASCKkCSESIPK | process: DNA repair, induced | note: repair of stalled replication forks | PMID 35847980
- S177 phosphorylation: LGFRPEYsASQLKGF | domain zf-PARP | function: molecular association, regulation | process: cell adhesion, induced; transcription, altered; signaling pathway regulation | other binding: DNA (disrupted) | note: induces transcription of itself and inhibits transcription of  VCAM-1, MCP-1, and MCP-3, regulates AMPK-PARP-1-Bcl-6 pathway | PMID 23382195
- S179 phosphorylation: FRPEYSAsQLKGFSL | domain zf-PARP | function: enzymatic activity, inhibited | note: regulates necrotic cell death/ necrosis | PMID 33811702
- K197 ubiquitylation: EDKEALKkQLPGVKS | domain zf-PARP | function: protein degradation; protein stabilization | note: GCN5 induces acetylation of USP1 to strengthen PARP1 stability, promotes CCA progression | PMID 37821462
- K203 sumoylation: KKQLPGVkSEGKRKG | function: protein degradation; molecular association, regulation; ubiquitination | process: transcription, induced | protein binding: RNF4 (induced) | PMID 19779455
- K209 ubiquitylation: VKSEGKRkGDEVDGV | process: cell motility, induced; cell growth, induced; apoptosis, inhibited; DNA repair, inhibited; signaling pathway regulation | note: HECTD3 activates the EGFR-mediated signalling pathway through PARP1. | PMID 36088509
- K221 ubiquitylation: DGVDEVAkKKSKKEK | process: cell motility, induced; cell growth, induced; apoptosis, inhibited; DNA repair, inhibited; signaling pathway regulation | note: HECTD3 activates the EGFR-mediated signalling pathway through PARP1. | PMID 36088509
- K249 acetylation: NDLIWNIkDELKKVC | function: protein degradation; ubiquitination | PMID 34555594; 35066290
- K249 ubiquitylation: NDLIWNIkDELKKVC | function: protein degradation; ubiquitination | note: vascular injury and remodeling by increasing PARP1-K249 acetylation and PARP1 levels in mice | PMID 32139900; 34555594
- S372 phosphorylation: VAATPPPsTASAPAA | function: enzymatic activity, induced | process: transcription, induced | PMID 16627622; 23597856
- T373 phosphorylation: AATPPPStASAPAAV | function: enzymatic activity, induced | process: transcription, induced | PMID 16627622; 23597856
- K418 ubiquitylation: MIEKLGGkLTGTANK | domain BRCT | function: protein degradation | PMID 32139900
- K425 ubiquitylation: KLTGTANkASLCIST | domain BRCT | function: protein degradation; activity, inhibited | process: DNA repair, induced | note: USP10 to suppress PARP1 degradation by removing its K48-linked polyubiquitin at K425. AEG-1-mediated HR pathway for DSBs repair | PMID 37838281
- S465 phosphorylation: FLQDVSAsTKSLQEL | function: enzymatic activity, induced | note: Non-apoptotic cell death induced | PMID 25069723
- K486 sumoylation: SPWGAEVkAEPVEVV | function: ADP-ribosylation; protein degradation; molecular association, regulation; acetylation; ubiquitination | process: transcription, induced; transcription, inhibited | protein binding: p300 (disrupted); RNF4 (induced) | PMID 19622798; 19779455; 20228053
- K498 acetylation: EVVAPRGkSGAALSK | function: molecular association, regulation | process: transcription, induced | protein binding: NFkB-p105 (induced) | PMID 16204234
- K505 acetylation: KSGAALSkKSKGQVK | function: molecular association, regulation | process: transcription, induced | protein binding: NFkB-p105 (induced) | PMID 16204234
- K508 acetylation: AALSKKSkGQVKEEG | function: molecular association, regulation | process: transcription, induced | protein binding: NFkB-p105 (induced) | PMID 16204234
- K508 monomethylation: AALSKKSkGQVKEEG | function: ADP-ribosylation; molecular association, regulation; enzymatic activity, induced | other binding: DNA (induced) | note: regulates ARTD1 recruitment to damaged chromation in DNA-damage dependent manner | PMID 24088713
- K521 acetylation: EGINKSEkRMKLTLK | function: molecular association, regulation | process: transcription, induced | protein binding: NFkB-p105 (induced) | PMID 16204234
- K524 acetylation: NKSEKRMkLTLKGGA | function: molecular association, regulation | process: transcription, induced | protein binding: NFkB-p105 (induced) | PMID 16204234
- T594 phosphorylation: RSWGRVGtVIGSNKL | domain WGR | function: intracellular localization | process: transcription, inhibited | PMID 35460603
- S782 phosphorylation: YSLLRGGsDDSSKDP | domain PARP_reg | function: intracellular localization; enzymatic activity, inhibited; enzymatic activity, induced | note: Non-apoptotic cell death induced | PMID 21922195; 25069723
- S785 phosphorylation: LRGGSDDsSKDPIDV | domain PARP_reg | function: intracellular localization; enzymatic activity, inhibited; enzymatic activity, induced | note: Non-apoptotic cell death induced | PMID 21922195; 25069723
- S786 phosphorylation: RGGSDDSsKDPIDVN | domain PARP_reg | function: intracellular localization; enzymatic activity, inhibited | PMID 21922195
- Y907 phosphorylation: MVSKSANyCHTSQGD | domain PARP | function: molecular association, regulation; enzymatic activity, induced | process: DNA repair, induced; carcinogenesis, induced | protein binding: PARP2 (disrupted) | PMID 26779812; 33520371
- K949 ubiquitylation: PKGKHSVkGLGKTTP | domain PARP | function: protein degradation | PMID 31616951
- K949 acetylation: PKGKHSVkGLGKTTP | domain PARP | function: protein stabilization | process: DNA repair, induced | note: MORC2-mediated stabilization of PARP1 is implicated in  PAR-dependent DNA repair. | PMID 31616951
- Y992 phosphorylation: LYNEYIVyDIAQVNL | domain PARP | process: cell cycle regulation; carcinogenesis, induced; cell growth, induced; apoptosis, inhibited | PMID 34762994

Protein: PARP1 (poly(ADP-ribose) polymerase 1)
Protein type: DNA repair, damage; EC 2.4.2.30; Nuclear envelope; Nuclear receptor co-regulator; Nucleolus; Transferase
UniProt: P09874
